Glycolysis in Helicobacter acinonychis (strain Sheeba)

Class: Carbohydrate degradation

Sub-pathway: D-glyceraldehyde 3-phosphate and glycerone phosphate from D-glucose
Step 2 of 4: Glucose-6-phosphate isomerase, gene pgi (Hac_1346), UniProt Q17W92, EC 5.3.1.9
  alpha-D-glucose 6-phosphate = beta-D-fructose 6-phosphate [RHEA:11816]
  Location: Cytoplasm
  Function: Catalyzes the reversible isomerization of glucose-6-phosphate to fructose-6-phosphate.
  Evidence for the pathway: by sequence model

Sub-pathway: D-glyceraldehyde 3-phosphate from glycerone phosphate
Step 1 of 1: Triosephosphate isomerase, gene tpiA (Hac_0379), UniProt Q17YR0, EC 5.3.1.1
  D-glyceraldehyde 3-phosphate = dihydroxyacetone phosphate [RHEA:18585]
  Location: Cytoplasm
  Function: Involved in the gluconeogenesis. Catalyzes stereospecifically the conversion of dihydroxyacetone phosphate (DHAP) to D-glyceraldehyde-3-phosphate (G3P).
  Evidence for the pathway: by sequence model

Sub-pathway: pyruvate from D-glyceraldehyde 3-phosphate
Step 3 of 5: 2,3-bisphosphoglycerate-independent phosphoglycerate mutase, gene gpmI (Hac_1059), UniProt Q17X03, EC 5.4.2.12
  (2R)-2-phosphoglycerate = (2R)-3-phosphoglycerate [RHEA:15901]
  Cofactors: Mn(2+)
  Function: Catalyzes the interconversion of 2-phosphoglycerate and 3-phosphoglycerate.
  Evidence for the pathway: by sequence model
Step 4 of 5: Enolase, gene eno (Hac_0337), UniProt Q17YV0, EC 4.2.1.11
  (2R)-2-phosphoglycerate = phosphoenolpyruvate + H2O [RHEA:10164]
  Cofactors: Mg(2+)
  Location: Cytoplasm. Secreted. Cell surface
  Function: Catalyzes the reversible conversion of 2-phosphoglycerate (2-PG) into phosphoenolpyruvate (PEP). It is essential for the degradation of carbohydrates via glycolysis.
  Evidence for the pathway: by sequence model
